Organism: Mus musculus

Receptors in cell-cell communication lists:
1. Rora (Nuclear receptor ROR-alpha): listed by CellChatDB v2; Cholesterol signalling; non-protein signaling; PMID 12467577
2. Rorc (Nuclear receptor ROR-gamma): listed by CellChatDB v2; Cholesterol signalling; non-protein signaling

Ligand: Cholesterol (made or released through Cel)